# ATF2 (activating transcription factor 2)

Organism: Homo sapiens
Source: PhosphoSitePlus regulatory sites

Modified sites with a known effect (10):
- T52 phosphorylation: HKHKHEMtLKFGPAR | function: intracellular localization | process: carcinogenesis, induced; cell motility, induced; cell growth, induced; apoptosis, inhibited; transcription, induced; transcription, inhibited; cell adhesion, inhibited | note: T52 phosphorylation negatively regulates ATF-2 mitochondrial localization and basal transcriptional activity of ATF-2.; decreased FUK expression, decreased cellular protein fucosylation | PMID 22304920; 26645581
- S62 phosphorylation: FGPARNDsVIVADQT | function: activity, induced; protein stabilization | process: transcription, induced | PMID 15105425
- T69 phosphorylation: SVIVADQtPTPTRFL | function: activity, induced; protein degradation; protein stabilization; ubiquitination; enzymatic activity, induced | process: cell cycle regulation; cell motility, induced; transcription, induced; transcription, altered; signaling pathway regulation | PMID 10777545; 10821277; 11313929; 12110590; 21098032; 21858082; 33893075; 7737129; 7737130; 7824938
- T71 phosphorylation: IVADQTPtPTRFLKN | function: activity, induced; protein degradation; protein stabilization; ubiquitination; enzymatic activity, induced | process: cell cycle regulation; cell motility, induced; transcription, induced; transcription, altered; signaling pathway regulation; cell growth, altered | PMID 10777545; 10821277; 11313929; 12110590; 12208955; 21098032; 21858082; 21878628; 33893075; 7737129; 7737130; 7824938
- T73 phosphorylation: ADQTPTPtRFLKNCE | function: activity, induced; protein stabilization | process: transcription, induced | PMID 15105425
- S121 phosphorylation: LATPIIRsKIEEPSV | function: intracellular localization | process: transcription, induced | note: plays a role in the regulation of both TPA- and c-Jun-dependent transcription | PMID 19176525
- K357 acetylation: DPDEKRRkFLERNRA | domain bZIP_1 | process: cell growth, inhibited; cell motility, inhibited; transcription, induced; transcription, altered | PMID 17590016; 33178766
- K374 acetylation: SRCRQKRkVWVQSLE | domain bZIP_1 | process: transcription, induced | PMID 17590016
- S490 phosphorylation: QSTEPALsQIVMAPS | function: intracellular localization | note: S472/480 are important for ionizing radiation-induced S phase checkpoint control | PMID 15916964
- S498 phosphorylation: QIVMAPSsQSQPSGS | function: intracellular localization | note: S472/480 are important for ionizing radiation-induced S phase checkpoint control | PMID 15916964

Protein type: ACETYLTRANSFERASE; C2H2-type zinc finger protein; EC 2.3.1.48; Transcription factor
UniProt: P15336
